Relations of Homo sapiens monodehydro-L-ascorbate(1-) in Recon X, through Pathway Commons
Pathway Commons derived these pairs by rule from the database's reactions. Any PMIDs belong to those reactions, and may not test the pair.

monodehydro-L-ascorbate(1-) is produced from 11-peroxy-5Z,8Z,12E,14Z-eicosatetraenoate [PMID 2123555]; 9-peroxy-5Z,7E,11Z,14Z-eicosatetraenoate [PMID 2123555]; L-ascorbate [PMID 2123555, 8325534, 10694406, 11160563, 11243424, 11742529 and 3 more]; dehydroascorbide(1-) [PMID 11160563]; urate radical [PMID 8325534].
monodehydro-L-ascorbate(1-) is used to produce L-ascorbate [PMID 7668255, 8325534, 11160563, 17222174, 22728050]; dehydroascorbide(1-) [PMID 11160563]; urate radical [PMID 8325534].
monodehydro-L-ascorbate(1-) reacts with 7,9-dihydro-1H-purine-2,6,8(3H)-trione [PMID 8325534]; alpha-tocotrienol [PMID 11160563].